Pentose phosphate pathway in Aliivibrio fischeri (strain MJ11) (Vibrio fischeri)

Class: Carbohydrate degradation

Sub-pathway: D-ribose 5-phosphate from D-ribulose 5-phosphate (non-oxidative stage)
Step 1 of 1: Ribose-5-phosphate isomerase A, gene rpiA (VFMJ11_2210), UniProt B5FAI8, EC 5.3.1.6
  aldehydo-D-ribose 5-phosphate = D-ribulose 5-phosphate [RHEA:14657]
  Evidence for the pathway: by sequence model

Sub-pathway: D-glyceraldehyde 3-phosphate and beta-D-fructose 6-phosphate from D-ribose 5-phosphate and D-xylulose 5-phosphate (non-oxidative stage)
Step 2 of 3: Transaldolase, gene tal (VFMJ11_A0772), UniProt B5EUF3, EC 2.2.1.2
  D-sedoheptulose 7-phosphate + D-glyceraldehyde 3-phosphate = D-erythrose 4-phosphate + beta-D-fructose 6-phosphate [RHEA:17053]
  Location: Cytoplasm
  Evidence for the pathway: by sequence model
